Organism: Homo sapiens

Regulation collected from pathway and interaction resources:
1. TBK1 (Serine/threonine-protein kinase TBK1) activates [this gene product] [HINT, InnateDB, IntAct, KEGG, KEGG-MEDICUS; PMID 21903422, 32707033, 33961781, 19820708]
2. TP53RK (EKC/KEOPS complex subunit TP53RK) acts on [this gene product] [HPRD, IntAct, PhosphoPoint, SPIKE; PMID 16189514, 25416956, 31515488, 17145710]
3. FASTK (Fas-activated serine/threonine kinase) acts on [this gene product] [HPRD, PhosphoPoint, SPIKE; PMID 16189514, 17145710]
4. AR (Androgen receptor) regulates transcription of [this gene product] [HTRIdb; PMID 20610535]
5. FOXP3 (Forkhead box protein P3) regulates transcription of [this gene product] [HTRIdb; PMID 20554955]
6. hsa-let-7a targets the mRNA of [this gene product] [ncRDeathDB; PMID 23143396]
7. hsa-let-7a-2* targets the mRNA of [this gene product] [ncRDeathDB; PMID 23143396]
8. hsa-let-7a-3p targets the mRNA of [this gene product] [ncRDeathDB; PMID 23143396]
9. hsa-miR-16 targets the mRNA of [this gene product] [ncRDeathDB; PMID 23143396]
10. hsa-miR-16-1* targets the mRNA of [this gene product] [ncRDeathDB; PMID 23143396]
11. hsa-miR-16-2-3p targets the mRNA of [this gene product] [ncRDeathDB; PMID 23143396]
12. Binding partners, no direction known: ABLIM1 [HPRD, SPIKE; PMID 16189514, 17145710]; AMMECR1 [HuRI, IntAct; PMID 25416956, 31515488]; APEX2 [HPRD, SPIKE; PMID 16189514, 17145710]; AZI2 [HINT, InnateDB; PMID 21903422, 30459273, 33961781, 19820708]; [this gene product] [HINT, HPRD, Lit-BM-17; PMID 17635994, 30459273, 30853402, 9230084, 16189514]; CBX8 [HuRI, IntAct; PMID 25416956, 32296183]; CCDC185 [HPRD, SPIKE; PMID 16189514]; CCDC33 [HPRD, SPIKE; PMID 16189514, 17145710]; CPNE7 [HPRD, HuRI, SPIKE; PMID 16189514, 17145710]; DAZAP2 [HPRD, IntAct, SPIKE; PMID 16189514, 25416956, 17145710]; DBNDD2 [HPRD, SPIKE; PMID 16189514, 17145710]; DDX6 [HuRI, IntAct; PMID 25416956, 32296183]; ELOA2 [HPRD, SPIKE; PMID 16189514, 17145710]; ENKD1 [HPRD, HuRI, IntAct; PMID 16189514, 32296183]; FAM107A [HPRD, SPIKE; PMID 16189514, 17145710]; FAM161A [HuRI, IntAct; PMID 25416956, 32296183]; FAM90A1 [HuRI, IntAct; PMID 21516116, 25416956, 32296183]; FARS2 [HuRI, IntAct; PMID 25416956, 31515488, 32296183]; FBF1 [HPRD, SPIKE; PMID 16189514]; FBXL18 [HPRD, SPIKE; PMID 16189514, 17145710]; FMR1 [HINT, InnateDB; PMID 21903422]; FNDC11 [HPRD, IntAct; PMID 16189514, 25416956]; FXR2 [HPRD, SPIKE; PMID 16189514]; GABARAPL1 [HPRD, HuRI, IntAct, SPIKE; PMID 16189514, 25416956, 32296183, 17145710]; GABARAPL2 [HPRD, HuRI, IntAct, SPIKE; PMID 16189514, 25416956, 32296183, 17145710]; KANSL1 [HPRD, IntAct, SPIKE; PMID 16189514, 25416956, 31515488]; KAT7 [HPRD, SPIKE; PMID 16189514, 17145710]; LGALS8 [BioGRID, HINT, HPRD, HuRI, IntAct, Lit-BM-17, SPIKE; PMID 23386746, 23511477, 27693506, 33961781, 34672947, 16189514, 25416956, 29892012, 31515488, 25771791, 26186194, 17145710]; LITAF [HINT, IntAct; PMID 25910212, 25416956]; LNX1 [HPRD, SPIKE; PMID 16189514, 17145710]
13. Binding partners, no direction known: LSM4 [HPRD, HuRI, IntAct, SPIKE; PMID 16189514, 25416956, 32296183, 17145710]; MAGOHB [HuRI, IntAct; PMID 25416956, 32296183]; MAP1LC3C [BioGRID, ELM, HINT, HuRI, InnateDB, Lit-BM-17; PMID 33723372, 23022382, 26451915, 25771791]; MCM10 [HPRD, SPIKE; PMID 16189514]; METTL17 [HINT, IntAct; PMID 26871637, 25416956, 29892012]; MOS [HuRI, IntAct; PMID 25416956, 31515488, 32296183]; MTPAP [HINT, InnateDB, IntAct; PMID 21903422, 30309841, 33961781]; MXI1 [HuRI, IntAct; PMID 25416956, 32296183]; MYO6 [HINT, Lit-BM-17; PMID 17635994, 26451915, 26971995, 31371777, 31744880]; NAA10 [HuRI, IntAct; PMID 25416956, 31515488, 32296183]; PCGF1 [HPRD, SPIKE; PMID 16189514, 17145710]; PEF1 [IntAct, SPIKE; PMID 16189514, 25416956, 17145710]; PIAS4 [HPRD, SPIKE; PMID 16189514, 17145710]; PLEKHN1 [HINT, HuRI; PMID 33961781]; POLI [HPRD, SPIKE; PMID 16189514, 17145710]; PRPF31 [HINT, IntAct; PMID 25910212, 25416956]; PSMA1 [HPRD, HuRI, IntAct, SPIKE; PMID 16189514, 32296183, 17145710]; PTBP1 [HPRD, SPIKE; PMID 16189514, 17145710]; PTBP2 [HPRD, SPIKE; PMID 16189514]; RABL6 [HPRD, SPIKE; PMID 16189514]; RHPN1 [HPRD, SPIKE; PMID 16189514, 17145710]; RNF11 [HPRD, SPIKE; PMID 15231748]; RTP5 [HuRI, IntAct; PMID 25416956, 32296183]; SHC1 [HPRD, SPIKE; PMID 16189514, 17145710]; SMARCD1 [HPRD, IntAct, SPIKE; PMID 16189514, 21988832, 31515488, 17145710]; SRI [DIP, HINT, HPRD, IntAct, SPIKE; PMID 18330356, 16189514, 25416956, 17145710]; TAX1BP1 [InnateDB, Lit-BM-17; PMID 17635994]; TBKBP1 [HINT, InnateDB; PMID 21903422, 30853402, 33961781, 19820708]; TCL1A [HINT, HPRD, HuRI, IntAct, SPIKE; PMID 33961781, 16189514, 21516116, 25416956, 31515488, 32296183, 17145710]; TRAF2 [HPRD, SPIKE; PMID 16189514, 17145710]
14. Binding partners, no direction known: UBC [HINT, InnateDB, Lit-BM-17; PMID 19285159, 25969509, 26451915, 26506893, 32476569, 36114200]; VPS72 [HPRD, SPIKE; PMID 16189514, 17145710]; ZC2HC1C [HPRD, SPIKE; PMID 16189514, 17145710]; ZNF101 [HPRD, SPIKE; PMID 16189514]; ZNF205 [HPRD, SPIKE; PMID 16189514]; ZNF408 [HPRD, HuRI, IntAct, SPIKE; PMID 16189514, 32296183, 17145710]; ZNF426 [HPRD, SPIKE; PMID 16189514, 17145710]; ZNF451 [HPRD, SPIKE; PMID 16189514, 17145710]; ZNF638 [HPRD, SPIKE; PMID 16189514, 17145710]

Intercellular roles and location: intracellular
NetPath pathways: Epidermal growth factor receptor (EGFR)

Target: CALCOCO2
Identifier: Q13137
Protein name: Calcium-binding and coiled-coil domain-containing protein 2